EC 3.4.22.6: chymopapain (BRENDA)
Reaction: Similar to that of papain
Class: Hydrolases > Acting on peptide bonds (peptidases) > Cysteine endopeptidases
Synonyms: Chymopapain, chymopapain A, chymopapain B, chymopapain isoform II, chymopapain isoform III, chymopapain isoform IV, Chymopapain S, EC 3.4.4.11, More, papaya proteinase II, PPII

Brocklehurst, K.; Baines, B.S.; Salih, E.; Hatzoulis, C. Chymopapain S is chymopapain A (1984), Biochem. J., 221, 553-554.
Organisms: Carica papaya
Substrates and products: N-benzyloxycarbonyl-Gly p-nitrophenyl ester + H2O -> N-benzyloxycarbonyl-Gly + p-nitrophenol
Source tissue: latex
Names used: chymopapain S is chymopapain A

Zucker, S.; Buttle, D.J.; Nicklin, M.J.H.; Barrett, A.J. The proteolytic activities of chymopapain, papain, and papaya proteinase III (1985), Biochim. Biophys. Acta, 828, 196-204.
Organisms: Carica papaya
Substrates and products: Albumin + H2O -> ?; azocasein + H2O -> ?; benzyloxycarbonyl-Phe-Arg-4-methylcoumarin 7-amide + H2O -> benzyloxycarbonyl-Phe-Arg-4-methylcoumarin 7-amide; succinyl-albumin -> ?
Inhibitors (-): albumin (inhibits hydrolysis of synthetic substrates); Succinyl-albumin (inhibits hydrolysis of synthetic substrates)
KM: 0.000131 mM for Succinyl-albumin; 0.0025 mM for benzyloxycarbonyl-Phe-Arg-4-methylcoumarin 7-amide
kcat: 2.9 s-1 for benzyloxycarbonyl-Phe-Arg-4-methylcoumarin 7-amide; 4 s-1 for Succinyl-albumin
Source tissue: latex (of unripe fruit)

Robinson, G.W. Isolation and characterization of papaya peptidase A from commercial chymopapain (1975), Biochemistry, 14, 3695-3700.
Organisms: Carica papaya
Substrates and products: benzoyl-L-argininamide + H2O -> N-benzoyl-Arg + NH3; casein + H2O -> ?; N-benzoyl-Arg-4-nitroanilide + H2O -> N-benzoyl-Arg + 4-nitroaniline; N-benzoyl-L-Arg ethyl ester + H2O -> N-benzoyl-Arg + ethanol; N-tosyl-L-Arg methyl ester + H2O -> N-tosyl-Arg + methanol
Subunits: monomer (x * 24000, SDS-PAGE)
Molecular weight: 24000 Da (equilibrium sedimentation)

Baines, B.S.; Brocklehurst, K.; Carey, P.R.; Jarvis, M.; Salih, E.; Storer, A.C. Chymopapain A. Purification and investigation by covalent chromatography and characterization by two-protonic-state reactivity-probe kinetics, steady-state kinetics and resonance Raman spectroscopy of some dithioacyl derivatives (1986), Biochem. J., 233, 119-129.
Organisms: Carica papaya
Substrates and products: benzyloxycarbonyl-Lys phenyl ester + H2O -> benzyloxycarbonyl + phenol; the abnormal catalytic site environment of chymopapain A may have consequences for the acylation step of the catalytic act, does not pertub the conformation of the bound acyl group at the acyl-enzyme-intermediate stage of catalysis; N-benzoyl-Arg-4-nitroanilide + H2O -> N-benzoyl-Arg + 4-nitroaniline
KM: 0.0075 mM for benzyloxycarbonyl-Lys phenyl ester (at pH 6.0); 0.01 mM for benzyloxycarbonyl-Lys phenyl ester (at pH 6.9 and at pH 4.9); 5 mM for benzoyl-Arg-4-nitroanilide (pH 7.4); 8.6 mM for benzoyl-Arg-4-nitroanilide (pH 4.0); 13 mM for benzoyl-Arg-4-nitroanilide (pH 9.2)
kcat: 0.003 s-1 for benzoyl-Arg-4-nitroanilide (pH 4.0 and pH 7.4); 0.05 s-1 for benzoyl-Arg-4-nitroanilide (pH 9.2); 14 s-1 for benzyloxycarbonyl-Lys phenyl ester (at pH 4.9); 15.5 s-1 for benzyloxycarbonyl-Lys phenyl ester (at pH 6.0 and at pH 6.9)
Source tissue: latex

Solis-Mendiola, S.; Zubillaga-Luna, R.; Rojo-Dominguez, A.; Hernandez-Arana, A. Structural similarity of chymopapain forms as indicated by circular dichroism (1989), Biochem. J., 257, 183-186.
Organisms: Carica papaya
Protein: 4 enzyme forms
Molecular weight: 24100 Da (enzyme form III, gel filtration); 24400 Da (enzyme form II and enzyme form IV, gel filtration)

Dubois, T.; Jacquet, A.; Schnek, A.G.; Looze, Y. The thiol proteinases from the latex of Carica papaya L. I. Fractionation, purification and preliminary characterization (1988), Biol. Chem. Hoppe-Seyler, 369, 733-740.
Organisms: Carica papaya
Substrates and products: N-benzoyl-Arg-4-nitroanilide + H2O -> N-benzoyl-Arg + 4-nitroaniline
Source tissue: latex
Stability: during purification, the thiol function of the Cys residues are protected either as mixed disulfides with cysteamine or 2-thiopyridone or as S-sulfenylthiosulfate derivative or after blocking with PCMB

Solis-Mendiola, S.; Gutierrez-Gonzales, L.H.; Arroyo-Reyna, A.; Padilla-Zuniga, J.; Rojo-Dominguez, A.; Hernandez-Arana, A. pH Dependence of the activation parameters for chymopapain unfolding: influence of ion pairs on the kinetic stability of proteins (1998), Biochim. Biophys. Acta, 1388, 363-372.
Organisms: Carica papaya
Thermal stability: irreversible thermal denaturation according to a first order reaction in which the macromolecule is globally unfolded

Azarkan, M.; Maes, D.; Bouckaert, J.; Dao Thi, M.H.; Wyns, L.; Looze, Y. Thiol pegylation facilitates purification of chymopapain leading to diffraction studies at 1.4 A resolution (1996), J. Chromatogr. A, 749, 69-72.
Organisms: Carica papaya
Substrates and products: N-benzoyl-Arg-4-nitroanilide + H2O -> N-benzoyl-Arg + 4-nitroaniline
Purification: addition of polyethyleneglycol facilitates purification

Buttle, D.J.; Barrett, A.J. Chymopapain. Chromatographic purification and immunological characterization (1984), Biochem. J., 223, 81-88.
Organisms: Carica papaya
Substrates and products: azocasein + H2O -> ?; N-benzoyl-Arg-4-nitroanilide + H2O -> N-benzoyl-Arg + 4-nitroaniline
Specific activity: 0.154 µmol/min/mg
Source tissue: latex (of unripe fruit)

Rodis, P.; Hoff, J.E. Naturally occurring protein crystals in the potato. Inhibitor of papain, chymopapain, and ficin (1984), Plant Physiol., 74, 907-911.
Organisms: Carica papaya
Inhibitors (-): crystals from potato tubers are predominantly composed of a proteinase inhibitor with a MW of 80000 Da, that inhibits chymopapain

Khan, I.U.; Polgar, L. Purification and characterization of a novel proteinase, chymopapain S (1983), Biochim. Biophys. Acta, 760, 350-356.
Organisms: Carica papaya
Substrates and products: N-benzyloxycarbonyl-Gly p-nitrophenyl ester + H2O -> N-benzyloxycarbonyl-Gly + p-nitrophenol
Source tissue: latex
Subunits: x * 24700, chymopapain S, SDS-PAGE
Molecular weight: 24700 Da (x * 24700, chymopapain S, SDS-PAGE)
Purification: chymopapain S

Lynn, K.R. An isolation of chymopapain (1973), J. Chromatogr., 84, 423-425.
Organisms: Carica papaya

Kunimitsu, D.K.; Yasunobu, K.T. Chymopapain B (1970), Methods Enzymol., 19, 244-252.
Organisms: Carica papaya
Substrates and products: benzoyl-L-argininamide + H2O -> N-benzoyl-Arg + NH3; casein + H2O -> ?; Hemoglobin + H2O -> ?
Activators (+): 2,3-Dimercaptopropanol (maximal activity in presence of various reducing compounds, e.g. Cys, 2,3-dimercaptopropanol, thioglycolic acid, glutathione); Cys (maximal activity in presence of various reducing compounds, e.g. Cys, 2,3-dimercaptopropanol, thioglycolic acid, glutathione); glutathione (maximal activity in presence various reducing compounds, e.g. Cys, 2,3-dimercaptopropanol, thioglycolic acid, glutathione); thioglycolic acid (maximal activity in presence of various reducing compounds, e.g. Cys, 2,3-dimercaptopropanol, thioglycolic acid, glutathione)
Inhibitors (-): Ag+; Cu2+; Hg2+; PCMB; Zn2+
Molecular weight: 34500 Da (chymopapain B, low speed sedimentation); 36400 Da (chymopapain A, low speed sedimentation)
pH optimum: 5.5-8 (benzoyl-L-argininamide); 7 (hemoglobin digestion); 7-9 (casein digestion)

Kunimitsu, D.K.; Yasunobu, K.T. Chymopapain. IV. The chromatographic fractionation of partially purified chymopapain and the characterization of crystalline chymopapain B (1967), Biochim. Biophys. Acta, 139, 405-417.
Organisms: Carica papaya
Substrates and products: casein + H2O -> ?
pH stability: 2 (stable)
Thermal stability: 25 °C (pH 5, 72 h, about 35% loss of its activity)
Storage: 4°C, 15% loss of activity after 2 weeks; frozen, 50% loss of activity after 24 h
Purification: chymopapain B

Ebata, M.; Yasunobu, K.T. Chymopapain. I. Isolation, crystallization, and preliminary characterization (1962), J. Biol. Chem., 237, 1086-1094.
Organisms: Carica papaya
Substrates and products: benzoyl-Gly amide + H2O -> benzoyl-Gly + NH3 (weak activity); carbobenzoxy-L-Glu-L-Tyr + H2O -> Carbobenzoxy-Glu + Tyr (weak activity); casein + H2O -> ?; L-Leu amide + H2O -> Leu + NH3 (weak activity); L-Leu-L-Tyr + H2O -> Leu + Tyr (weak activity); N-acetyl-L-Phe-L-Tyr + H2O -> ? (weak activity); N-benzoyl-L-Arg ethyl ester + H2O -> N-benzoyl-Arg + ethanol
Activators (+): 2,3-Dimercaptopropanol (accelerates casein digestion); Cys (accelerates casein digestion); glutathione (accelerates casein digestion); NaN3 (accelerates casein digestion)
pH optimum: 7.2 (casein or hemoglobin digestion)
pH range: 6-9.8 (about 65% of maximal activity at pH 6.0 and at pH 9.8)
Thermal stability: 75 °C (half-life at pH 2.1: 2 min, half-life at pH 7.2: 75 min)
Storage: 0°C, pH 2.0, stable

Vincentelli, J.; Bouckaert, J.; Jacquet, A.; Paul, C.; Thi, M.H.S.; Poortmans, F.; Wyns, L.; Looze, Y. Purification of chymopapain as a single fully active cysteine-proteinase led to reexamination of its catalytic properties and to crystallization (1995), Int. J. Bio-Chromatogr., 1, 209-226.
Organisms: Carica papaya
Source tissue: latex

Maes, D.; Bouckaert, J.; Poortmans, F.; Wyns, L.; Looze, Y. Structure of chymopapain at 1.7 A resolution (1996), Biochemistry, 35, 16292-16298.
Organisms: Carica papaya
Source tissue: latex

Walreavens, V.; Jaziri, M.; van Bleeumen, J.; Schnek, A.G.; Kleinschmidt, T.; Looze, Y. Isolation and preliminary characterization of the cysteine-proteinases from the latex of Carica candamarcensis Hook (1993), Biol. Chem. Hoppe-Seyler, 374, 501-506.
Organisms: Carica papaya, Vasconcellea cundinamarcensis, Vasconcellea cundinamarcensis Hook
Protein: Hook [Vasconcellea cundinamarcensis, Vasconcellea cundinamarcensis Hook]
Source tissue: latex [Carica papaya, Vasconcellea cundinamarcensis]
Application: medicine (is used for chemonucleolysis of damaged human intervertebral spinal discs) [Vasconcellea cundinamarcensis]

Jaquet, A.; Kleinschmidt, T.; Schnek, A.G.; Looze, Y.; Braunitzer, G. The thiol proteinases from the latex of Carica papaya L. III. The primary structure of chymopapain (1989), Biol. Chem. Hoppe-Seyler, 370, 425-434.
Organisms: Carica papaya
Source tissue: latex
Molecular weight: complete primary structure

Buttle, D.J.; Dando, P.M.; Coe, P.F.; Sharp, S.L.; Shepherd, S.T.; Barrett, A.J. The preparation of fully active chymopapain free of contaminating proteinases (1990), Biol. Chem. Hoppe-Seyler, 371, 1083-1088.
Organisms: Carica papaya
Substrates and products: N-benzoyl-Arg-4-nitroanilide + H2O -> N-benzoyl-Arg + 4-nitroaniline
Inhibitors (-): iodoacetate
Source tissue: latex
Stability: freeze-drying causes 7% loss of activity; mercury prevents both irreversible oxidation and autocatalysis
Storage: -20°C, freeze-dryed, stable for at least 1 month; 4°C, stable in solution for at least 1 month
Oxidation stability: mercury prevents irreversible oxidation

Björk, I.; Ylinenjärvi, K. Interaction between chicken cystatin and the cysteine proteinases actinidin, chymopapain A, and ficin (1990), Biochemistry, 29, 1770-1776.
Organisms: Carica papaya
Inhibitors (-): cystatin

Azarkan, M.; El Moussaoui, A.; van Wuytswinkel, D.; Dehon, G.; Looze, Y. Fractionation and purification of the enzymes stored in the latex of Carica papaya (2003), J. Chromatogr. B, 790, 229-238.
Organisms: Carica papaya
Source tissue: latex
Post-translational modification: proteolytic modification (the enzyme is synthesized as inactive precursor that converts into mature enzyme within 2 min after wounding the plant when the latex is abruptly expelled)
Purification: supports: phenyl-Hg+ CH3COO- and glutathione-S-S-(2-pyridyl), further purification through the S-thiol poly(ethylene glycol) derivatization technique

Huet, J.; Looze, Y.; Bartik, K.; Raussens, V.; Wintjens, R.; Boussard, P. Structural characterization of the papaya cysteine proteinases at low pH (2006), Biochem. Biophys. Res. Commun., 341, 620-626.
Organisms: Carica papaya
Source tissue: latex
pH stability: 1 (at low pH, the enzyme undergoes a conformational transition that instantaneously converts their native form into molten globule that are quite unstable and rapidly degraded by pepsin. The denatured state of these proteinase which results from acid treatment is completely irreversible); 2-3 (enzyme undergoes conformational transition that instantaneously converts the native form into a molten globule state and is completely irreversible)
Application: nutrition (at low pH, enzyme undergoes conformational transition leading to instability and rapid degradation by pepsin. To be effective in gut after oral administration, enzyme needs to be protected against acid denaturation and degradation)

Azarkan, M.; Dibiani, R.; Baulard, C.; Baeyens-Volant, D. Effects of mechanical wounding on Carica papaya cysteine endopeptidases accumulation and activity (2006), Int. J. Biol. Macromol., 38, 216-224.
Organisms: Carica papaya
Substrates and products: N-alpha-benzoyl-DL-arginine-p-nitroanilide + H2O -> N-alpha-benzoyl-DL-arginine + p-nitroaniline
Source tissue: fruit (latex from ripe and unripe fruit. Repeated wounding results in either accumulation or activation of enzyme as well as papain, caricain and more cysteine proteases); latex (repeated wounding results in either, accumulation or activation (or both of them) of chymopapain)

Lopez-Arenas, L.; Solis-Mendiola, S.; Padilla-Zuniga, J.; Hernandez-Arana, A. Hofmeister effects in protein unfolding kinetics: estimation of changes in surface area upon formation of the transition state (2006), Biochim. Biophys. Acta, 1764, 1260-1267.
Organisms: Carica papaya
Source tissue: latex
pH stability: 1.5 (protein unfolds following biphasic kinetics. Two different effects of electrolyte concentration on unfolding reaction are observed. At low ionic strength, the ionic atmosphere causes an increase in reaction rates, regardless of the type of ions being present. This effect is attributed to a general electrostatic screening of charge-charge interactions in the macromolecule. At high ionic strength, each electrolyte exerts a distinctly different effect: both rate constants are largely increased by guanidinium-HCl but slightly by LiCl. Na2SO4 decreases the value of both unfolding rates)

Theodorou, L.G.; Bieth, J.G.; Papamichael, E.M. The catalytic mode of cysteine proteinases of papain (C1) family (2007), Biores. Technol., 98, 1931-1939.
Organisms: Carica papaya
Substrates and products: succinyl-Phe-Arg-p-nitroanilide + H2O -> succinyl-Phe-Arg + p-nitroaniline (mechanism of action)
Source tissue: latex

Dang, L.; Wardlaw, D.; Hukins, D.W. Removal of nucleus pulposus from the intervertebral disc - the use of chymopapain enhances mechanical removal with rongeurs: a laboratory study (2007), BMC Musculoskelet. Disord., 8, 122.
Organisms: Carica papaya
Application: medicine (significantly more nucleus can be removed from a disc using a bilateral rather than a unilateral approach. A unilateral approach using rongeurs alone leads to removal of only about one-third of the nucleus. Rongeurs, followed by chymopapain, lead to removal of significantly more nucleus than when rongeurs are used alone. The most effective method is a bilateral approach using rongeurs followed by chymopapain where about three-quarters of the nucleus can be removed. This approach can create sufficient space for the implant insertion. A brush, which can be inserted through a trocar, assists in the removal of strands of nucleus that are loosened by chymopapain. Experiments are carried out on sheep spines since they are increasingly being used as models for human spines)

Fatima, S.; Khan, R.H. Effect of polyethylene glycols on the function and structure of thiol proteases (2007), J. Biochem., 142, 65-72.
Organisms: Carica papaya
Source tissue: latex
Stability: PEG 20000 destabilizes chymopapain

Cornell, H.J.; Doherty, W.; Stelmasiak, T. Papaya latex enzymes capable of detoxification of gliadin (2009), Amino Acids, 38, 155-165.
Organisms: Carica papaya
Protein: P14080
Source tissue: latex; latex (estimated as a fraction of papaya latex)
Molecular weight: 36000 Da (fraction is estimated from plots of Kav against molecular weight using dextran blue, human gamma-globulin, bovine serum albumin and trypsin inhibitor as standards, mass spectrometric analysis of trypsin-digested fractions from chromatography are carried out by liquid chromatography/electrospray quadrupole time-of-flight mass spectrometry in positive mode)
pH optimum: 7.2 (enzyme is dissolved in phosphate buffer and used with a suspension of lysosomes in 0.154 mol/l sodium chloride)
Purification: enzyme is semi-purified with from latex crude extracts by ion exchange chromatography on a CM Sephadex column C-50 and gel filtration
Names used: Chymopapain

Diaz-Mochon, J.J.; Planonth, S.; Bradley, M. From 10,000 to 1: Selective synthesis and enzymatic evaluation of fluorescence resonance energy transfer peptides as specific substrates for chymopapain (2009), Anal. Biochem., 384, 101-105.
Organisms: Carica papaya
Natural substrates and products: mass spectroscopy studies show unequivocally the specificity of chymopapain toward Ala, Pro, Val and Lys for positions P4 to P1 while not presenting high specificity for residues in position P1
Substrates and products: methyl red-Abu-Ala-Pro-Val-Lys-Lys(N5-(5-carboxyfluorescein))-NH2 + H2O -> methyl red-Abu-Ala-Pro-Val-Lys + Lys(N5-(5-carboxyfluorescein))-NH2 (FRET 2, fluorescence resonance energy transfer peptide 2); methyl red-Abu-Ala-Pro-Val-Lys-Lys(N5-(5-carboxyfluorescein))-NH2 + H2O -> methyl red-Abu-Ala-Pro-Val-Lys + Lys(N5-(5-carboxyfluorescein))-NH2 (pH 6.2 or pH 7.4, 10 min, 37°C); methyl red-Abu-Ser-Ala-Pro-Val-Lys-Ala-Lys(N5-(5-carboxyfluorescein))-NH2 + H2O -> methyl red-Abu-Ser-Ala-Pro-Val-Lys + Ala-Lys(N5-(5-carboxyfluorescein))-NH2 (pH 6.2 or pH 7.4, 10 min, 37°C); methyl red-Abu-Ser-Ala-Pro-Val-Lys-Ala-Lys(N6-(5-carboxyfluorescein))-NH2 + H2O -> methyl red-Abu-Ser-Ala-Pro-Val-Lys + Ala-Lys(N6-(5-carboxyfluorescein))-NH2 (FRET 1, fluorescence resonance energy transfer peptide 1); N-alpha-benzoyl-DL-arginine-para-nitroanilide + H2O -> ?; N-alpha-benzoyl-L-arginine ethyl ester + H2O -> ?; N-alpha-benzoylphenylalanine-arginine-4-methylcoumarin-7-amide + H2O -> ?
KM: 0.023 mM for methyl red-Abu-Ser-Ala-Pro-Val-Lys-Ala-Lys(N6-(5-carboxyfluorescein))-NH2 (pH 6.2); 0.023 mM for methyl red-Abu-Ser-Ala-Pro-Val-Lys-Ala-Lys(N6-(5-carboxyfluorescein))-NH2 (at pH 6.2, in 10 mM sodium acetate, 0.1 mM EDTA and 1 mM cysteine); 0.026 mM for methyl red-Abu-Ser-Ala-Pro-Val-Lys-Ala-Lys(N6-(5-carboxyfluorescein))-NH2 (pH 7.4); 0.026 mM for methyl red-Abu-Ser-Ala-Pro-Val-Lys-Ala-Lys(N6-(5-carboxyfluorescein))-NH2 (at pH 7.4, in 100 mM phosphate-buffered saline); 0.0502 mM for methyl red-Abu-Ala-Pro-Val-Lys-Lys(N5-(5-carboxyfluorescein))-NH2 (pH 7.4); 0.0502 mM for methyl red-Abu-Ala-Pro-Val-Lys-Lys(N5-(5-carboxyfluorescein))-NH2 (at pH 7.4, in 100 mM phosphate-buffered saline); 0.0506 mM for methyl red-Abu-Ala-Pro-Val-Lys-Lys(N5-(5-carboxyfluorescein))-NH2 (pH 6.2); 0.0506 mM for methyl red-Abu-Ala-Pro-Val-Lys-Lys(N5-(5-carboxyfluorescein))-NH2 (at pH 6.2, in 10 mM sodium acetate, 0.1 mM EDTA and 1 mM cysteine)
kcat: 133 s-1 for methyl red-Abu-Ser-Ala-Pro-Val-Lys-Ala-Lys(N6-(5-carboxyfluorescein))-NH2 (at pH 6.2, in 10 mM sodium acetate, 0.1 mM EDTA and 1 mM cysteine); 246 s-1 for methyl red-Abu-Ala-Pro-Val-Lys-Lys(N5-(5-carboxyfluorescein))-NH2 (at pH 6.2, in 10 mM sodium acetate, 0.1 mM EDTA and 1 mM cysteine); 360 s-1 for methyl red-Abu-Ser-Ala-Pro-Val-Lys-Ala-Lys(N6-(5-carboxyfluorescein))-NH2 (at pH 7.4, in 100 mM phosphate-buffered saline); 590 s-1 for methyl red-Abu-Ala-Pro-Val-Lys-Lys(N5-(5-carboxyfluorescein))-NH2 (at pH 7.4, in 100 mM phosphate-buffered saline)
Source tissue: commercial preparation
pH optimum: 6.2 (assay at); 7.4 (assay at)
pH range: chymopapain has a broad working pH range; 6.2-7.4 (10 min, 37°C)
Temperature optimum: 37 °C (assay at); 37 °C (pH 6.2 or pH 7.4, 10 min)
Application: medicine (enzyme is used for a number of biomedical applications); medicine (used for pain relief in treatment of herniated invertebral disc)
Names used: Chymopapain

Chen, W.H.; Liu, H.Y.; Lo, W.C.; Wu, S.C.; Chi, C.H.; Chang, H.Y.; Hsiao, S.H.; Wu, C.H.; Chiu, W.T.; Chen, B.J.; Deng, W.P. Intervertebral disc regeneration in an ex vivo culture system using mesenchymal stem cells and platelet-rich plasma (2009), Biomaterials, 30, 5523-5533.
Organisms: Carica papaya
Source tissue: latex
Purification: commercial preparation
Names used: Chymopapain

Guo, J.; Yang, L.; Liu, X.; Zhang, H.; Qian, B.; Zhang, D. Applicability of the chymopapain gene used as endogenous reference gene for transgenic huanong no. 1 papaya detection (2009), J. Agric. Food Chem., 57, 6502-6509.
Organisms: Carica papaya
Protein: Q5Q047
Names used: Chymopapain

He, Y.; Li, H.; Chen, Y.; Xue, Y.; Yuan, Y.; Guan, Z. Chymopapain-catalyzed direct asymmetric aldol reaction (2012), Adv. Synth. Catal., 354, 712-719.
Organisms: Carica papaya
Protein: P14080
Natural substrates and products: 2,4-dichlorocyclohexan-1-one + cyclohexanone -> ? (yield: 43%, 80:20 anti/syn, ee (anti): 81%); 2,6-dichlorocyclohexan-1-one + cyclohexanone -> ? (yield: 39%, 99:01 anti/syn, ee (anti): 58%); 2-chlorocyclohexan-1-one + cyclohexanone -> ? (yield: 30%, 86:14 anti/syn, ee (anti): 79%); 2-nitrocyclohexan-1-one + cyclohexanone -> ? (yield: 24%, 87:13 anti/syn, ee (anti): 82%); 3-chlorocyclohexan-1-one + cyclohexanone -> ? (yield: 32%, 65:35 anti/syn, ee (anti): 93%); 3-nitrocyclohexan-1-one + cyclohexanone -> ? (yield: 41%, 87:13 anti/syn, ee (anti): 86%); 4-bromocyclohexan-1-one + cyclohexanone -> ? (yield: 29%, 81:19 anti/syn, ee (anti): 84%); 4-chlorocyclohexan-1-one + cyclohexanone -> ? (yield: 47%, 69:31 anti/syn, ee (anti): 75%); 4-cyanobenzaldehyde + cyclohexanone -> 4-[hydroxy(2-oxocyclohexyl)methyl]benzonitrile (catalytic activity and stereoselectivity of chymopapainare influenced by different media. Best catalytic activity and moderate stereoselectivity in DMSO (yield: 50%, anti/syn ratio 55:45, ee(anti): 40%), best enantioselectivity in CH2Cl2 (yield: 18%, anti/syn ratio: 61:39, ee(anti): 79%)); 4-cyanobenzaldehyde + cyclohexanone -> 4-[hydroxy(2-oxocyclohexyl)methyl]benzonitrile (solvent: water/MeCN. The water content greatly affects the activity and selectivity of chymopapain for the aldol reaction. The best enantioselectivity and diastereoselectivity at the water content of 0.12 (water/MeCN, v/v), which give the product in a yield of 28% with 73:27 (anti/syn ratio) and 77% ee (for anti isomer). Best enzyme activity at the water content of 0.15, which give a yield of 32% with lower selectivity); 4-cyanocyclohexan-1-one + cyclohexanone -> ? (yield: 60%, 72:28 anti/syn, ee (anti): 76%); 4-methylcyclohexan-1-one + cyclohexanone -> ? (yield: 23%, 63:37 anti/syn, ee (anti): 96%); 4-nitrocyclohexan-1-one + acetaldehyde -> ? (yield: 12%, ee (anti): 14%); 4-nitrocyclohexan-1-one + cycloheptanone -> ? (yield: 19%, 47:53 anti/syn, ee (anti): 26%); 4-nitrocyclohexan-1-one + cyclohexanone -> ? (yield: 69%, 63:37 anti/syn, ee (anti): 78%); 4-nitrocyclohexan-1-one + cyclopentanone -> ? (yield: 73%, 56:44 anti/syn, ee (anti): 52%); furan-2-carbaldehyde + cyclohexanone -> ? (yield: 16%, 63:37 anti/syn, ee (anti): 61%)
pH optimum: pH value of the reaction medium plays a significant role in maintaining the stability and catalytic activity of the enzyme; 4.91 (assay at. Chymopapain shows the best activity and enantioselectivity in the presence of phosphate buffer (pH 4.91, buffer/MeCN:0.12, v/v), which give the product in yield of 45% with 72:28 (anti/syn ratio) and 78% ee (for anti isomer))
Temperature optimum: temperature is an important factor affecting the enzyme stability, selectivity and reaction rate; 25 °C (assay at); 30 °C (best diastereoselectivity and enantioselectivity is reached at 30°C, which give a yield of 27% with 76:24 (anti/syn ratio) and 78% ee (for anti isomer)); 40 °C (highest activity for aldol reaction)
Names used: Chymopapain

Kim, C.J.; Lee, D.I.; Lee, C.H.; Ahn, I.S. A dityrosine-based substrate for a protease assay: application for the selective assessment of papain and chymopapain activity (2012), Anal. Chim. Acta, 723, 101-107.
Organisms: Carica papaya
Protein: P14080
Substrates and products: N,N-diBoc-dityrosine-(isoniacid)2 + H2O -> N,N-diBoc-dityrosine + 2 isoniacid
Metals and ions: Na+
Source tissue: latex
pH optimum: 6.2 (assay at)
Temperature optimum: 25 °C (assay at)
Names used: Chymopapain

Rodrigues, S.P.; Ventura, J.A.; Aguilar, C.; Nakayasu, E.S.; Choi, H.; Sobreira, T.J.; Nohara, L.L.; Wermelinger, L.S.; Almeida, I.C.; Zingali, R.B.; Fernandes, P.M. Label-free quantitative proteomics reveals differentially regulated proteins in the latex of sticky diseased Carica papaya L. plants (2012), J. Proteomics, 75, 3191-3198.
Organisms: Carica papaya
Protein: P14080, chymoIV (Q9SMH9), chymoIII (Q9SMI0), RPS21 (Q9SMI2)
Expression: down-regulated (down regulated protein in papaya sticky diseased latex)
Source tissue: latex
Names used: Chymopapain; chymopapain isoform II; chymopapain isoform III; chymopapain isoform IV

Liu, J.; Sharma, A.; Niewiara, M.; Singh, R.; Ming, R.; Yu, Q. Papain-like cysteine proteases in Carica papaya lineage-specific gene duplication and expansion (2018), BMC Genomics, 19, 26 .
Organisms: Carica papaya
Protein: P14080 (var. Zhonghuang)
Function: evolution (all four major papain-like cysteine proteases (PLCPs) purified from papaya latex, including papain, chymopapain, glycyl endopeptidase and caricain, are grouped into the lineage-specific expansion branch in the subfamily III of papain-like cysteine proteases (PLCPs). Tandem duplications play the dominant role in affecting copy number of PLCPs in plants. Significant variations in size of the PLCP subfamilies among species may reflect genetic adaptation of plant species to different environments. The lineage-specific expansion of papaya PLCPs of subfamily III might have been promoted by the continuous reciprocal selective effects of herbivore attack and plant defense. Phylogenetic analysis, conserved domain identification, gene duplication analysis, and chromosomal distribution of PLCPs, overview); metabolism (papain-like cysteine proteases (PLCPs), a large group of cysteine proteases structurally related to papain, play important roles in plant development, senescence, and defense responses)
Localisation: extracellular
Source tissue: fruit (green fruit skin has the highest enzyme content, ripening decreases the enzyme level); latex (Papaya latex is usually harvested from fruit skin of green papaya fruits by mechanical wounding); leaf; gene expression patterns of the papaya PLCP genes in different tissues are assessed by transcriptome sequencing and quantitative RT-PCR. Most of the papaya PLCP genes of subfamily III are expressed at high levels in leaf and green fruit tissues
Cloning: gene CpXCP8, genotyping using the peptidase_C1 domain, phylogenetic analysis and tree, quantitative real-time PCR enzyme expression analysis
Purification: native enzyme from latex
Names used: CpXCP8; papaya proteinase II (UniProt)